MNXR206172: reaction in the MetaNetX namespace

Reaction: Na(+) [side 1] + O-(9Z)-octadecenoyl-(R)-carnitine [side 1] = Na(+) [side 2] + O-(9Z)-octadecenoyl-(R)-carnitine [side 2]
Mass and charge balanced. Transport between compartments.
Compounds:
- Na(+) (MNXM27; chebi:29101), Na, charge 1, SMILES [Na+]
- O-(9Z)-octadecenoyl-(R)-carnitine (MNXM737565; chebi:84651), C25H47NO4, charge 0, SMILES CCCCCCCC/C=C\CCCCCCCC(=O)O[C@H](CC(=O)[O-])C[N+](C)(C)C

The same reaction in each source database:
- VMH ODECRNte: Sodium [cytosol] + octadecenoyl carnitine [cytosol] => Sodium [extracellular] + octadecenoyl carnitine [extracellular]
